Naa15 (MGI:MGI:1922088)
Organism: Mus musculus
Type: Gene Ontology causal activity model

Annotated activities:
- Naa15 has N-acetyltransferase activity [direct assay: PMID 12888564]
- Naa15 has protein binding; input Naa10 [physical interaction: PMID 12888564]
Other statements:
- Naa15 (located in cytoplasm) [direct assay: PMID 12888564]